L-citrulline biosynthesis (MetaCyc pathway; reactions matched in BKMS-react)

1. L-arginine + H2O = L-ornithine + urea
   enzyme: arginase (EC 3.5.3.1) [Homo sapiens ARG1, ARG2, AGMAT; Mus musculus Arg1, Arg2, Agmat; Saccharomyces cerevisiae S288C CAR1; Arabidopsis thaliana ARGAH1, ARGAH2; Bacillus subtilis subsp. subtilis str. 168 rocF]; guanidinobutyrase (EC 3.5.3.7) [Homo sapiens AGMAT; Mus musculus Agmat]
   note: natural substrates
   ids: KEGG R00551; MetaCyc ARGINASE-RXN; SABIO-RK 574; BRENDA BR19260
2. L-glutamine + H2O = L-glutamate + NH3
   enzyme: tryptophanyl aminopeptidase (EC 3.4.11.17); asparaginase (EC 3.5.1.1) [Homo sapiens ASRGL1, ASPG; Mus musculus Asrgl1, Aspg; Saccharomyces cerevisiae S288C ASP3-1, ASP3-2, ASP3-3, ASP3-4, ASP1; Escherichia coli K-12 ansA, ansB; Bacillus subtilis subsp. subtilis str. 168 ansA, ansZ]; glutaminase (EC 3.5.1.2) [Homo sapiens ASNS, QRSL1, GLS, GLS2, CAD; Mus musculus Asns, Qrsl1, Gls, Gls2, Cad; Saccharomyces cerevisiae S288C HER2, HIS7, URA2, SNO1, SNO2, SNO3; Escherichia coli K-12 glsA1, glsA2, hisH; Arabidopsis thaliana GATA, HISN4, PDX2; Bacillus subtilis subsp. subtilis str. 168 gatA, glsA1, glsA2, hisH, pdxT, purQ]; glutamin-(asparagin-)ase (EC 3.5.1.38); peptidyl-glutaminase (EC 3.5.1.43); protein-glutamine glutaminase (EC 3.5.1.44) [Homo sapiens TGM2; Mus musculus Tgm2; Escherichia coli K-12 cheB; Bacillus subtilis subsp. subtilis str. 168 cheB, cheD]; imidazole glycerol phosphate synthase (EC 4.3.1.B2); imidazole glycerol-phosphate synthase (EC 4.3.2.10) [Saccharomyces cerevisiae S288C HIS7; Escherichia coli K-12 hisH, hisF; Arabidopsis thaliana HISN4; Bacillus subtilis subsp. subtilis str. 168 hisH, hisF]; pyridoxal 5'-phosphate synthase (glutamine hydrolysing) (EC 4.3.3.6) [Saccharomyces cerevisiae S288C SNO1, SNO2, SNO3, SNZ1, SNZ2, SNZ3; Arabidopsis thaliana PDX11, PDX13, PDX2; Bacillus subtilis subsp. subtilis str. 168 pdxS, pdxT]; CTP synthase (glutamine hydrolysing) (EC 6.3.4.2) [Homo sapiens CTPS1, CTPS2; Mus musculus Ctps1, Ctps2; Saccharomyces cerevisiae S288C URA7, URA8; Escherichia coli K-12 pyrG; Bacillus subtilis subsp. subtilis str. 168 pyrG]; lipid II isoglutaminyl synthase (glutamine-hydrolysing) (EC 6.3.5.13); GMP synthase (glutamine-hydrolysing) (EC 6.3.5.2) [Homo sapiens GMPS; Mus musculus Gmps; Saccharomyces cerevisiae S288C GUA1; Escherichia coli K-12 guaA; Bacillus subtilis subsp. subtilis str. 168 guaA]; asparagine synthase (glutamine-hydrolysing) (EC 6.3.5.4) [Homo sapiens ASNS; Mus musculus Asns; Saccharomyces cerevisiae S288C ASN1, ASN2; Escherichia coli K-12 asnB; Arabidopsis thaliana ASN1, ASN2, ASN3; Bacillus subtilis subsp. subtilis str. 168 asnB, asnH, asnO]; carbamoyl-phosphate synthase (glutamine-hydrolysing) (EC 6.3.5.5) [Homo sapiens CAD; Mus musculus Cad; Saccharomyces cerevisiae S288C CPA1, CPA2, URA2; Escherichia coli K-12 carA, carB; Arabidopsis thaliana CARA, CARB; Bacillus subtilis subsp. subtilis str. 168 pyrAA, pyrAB, carA, carB]; asparaginyl-tRNA synthase (glutamine-hydrolysing) (EC 6.3.5.6) [Bacillus subtilis subsp. subtilis str. 168 gatB]; glutaminyl-tRNA synthase (glutamine-hydrolysing) (EC 6.3.5.7) [Homo sapiens GATB; Mus musculus Gatb; Saccharomyces cerevisiae S288C PET112; Arabidopsis thaliana GATB; Bacillus subtilis subsp. subtilis str. 168 gatB]; gamma-glutamyltransferase (EC 2.3.2.2) [Homo sapiens GGT1, GGT3P, GGT5, GGT6, GGT7; Mus musculus Ggt1, Ggt5, Ggt6, Ggt7; Saccharomyces cerevisiae S288C ECM38; Escherichia coli K-12 ggt; Arabidopsis thaliana GGT1, GGT2, GGT3; Bacillus subtilis subsp. subtilis str. 168 ggt, ywrD];  (EC 2.4.2); amidophosphoribosyltransferase (EC 2.4.2.14) [Homo sapiens PPAT; Mus musculus Ppat; Saccharomyces cerevisiae S288C ADE4; Escherichia coli K-12 purF; Arabidopsis thaliana ASE1, ASE2, ASE3; Bacillus subtilis subsp. subtilis str. 168 purF]; 4-amino-4-deoxychorismate synthase (2-amino-4-deoxychorismate-forming) (EC 2.6.1.123); aminodeoxychorismate synthase (EC 2.6.1.85) [Saccharomyces cerevisiae S288C ABZ1; Escherichia coli K-12 pabA, pabB; Arabidopsis thaliana ADCS; Bacillus subtilis subsp. subtilis str. 168 pabA, pabB]; glutamate synthase (NADPH) (EC 1.4.1.13) [Escherichia coli K-12 gltB, gltD; Bacillus subtilis subsp. subtilis str. 168 gltA, gltB]; glutamate synthase (NADH) (EC 1.4.1.14) [Saccharomyces cerevisiae S288C GLT1; Arabidopsis thaliana GLT1]; glutamate synthase (ferredoxin) (EC 1.4.7.1) [Arabidopsis thaliana GLU1, GLU2]; no enzyme assigned
   note: ec 2.6.1.85 (see R01716, R00256+R05552)   ec 6.3.4.2 (see R00573, R00256+R00571)   ec 6.3.5.4 (see R00578, R00256+R00483)   ec 6.3.5.5 (see R00575, R00256+R10948+R10949+R01395)   ec 2.6.1.123 (see R12939, R00256+R12937+R12938); Glutaminase hydrolyzes |FRAME: GLN|, releasing |FRAME: AMMONIA|. When the glutaminase is a free-standing enzyme, the released ammonia quickly binds a proton to become |FRAME:AMMONIUM|, which is more stable at neutral pH.  However, many enzymes are multifunctional, containing both a glutaminase domain and an additional domain that utilizes ammonia. The two active sites in such enzymes are connected by channel through which the ammonia molecules are transferred directly to the next active site. These channels are specific for |FRAME: AMMONIA| and do not transfer |FRAME: AMMONIUM| ions |CITS: [Mullins99][15849257][17559838][18220365][19921932]|.  This is different from stand-alone glutaminases, which can produce ammonium, the more stable form under neutral pH.; natural substrates
   ids: KEGG R00256; MetaCyc GLUTAMIN-RXN,RXN-22710; SABIO-RK 762; BRENDA BR22683
3. L-glutamyl 5-phosphate + NADPH + H+ = L-glutamate 5-semialdehyde + phosphate + NADP+
   enzyme: glutamate-5-semialdehyde dehydrogenase (EC 1.2.1.41) [Homo sapiens ALDH18A1; Mus musculus Aldh18a1; Saccharomyces cerevisiae S288C PRO2; Escherichia coli K-12 proA; Arabidopsis thaliana P5CSA, P5CSB; Bacillus subtilis subsp. subtilis str. 168 proA]
   note: natural substrates
   ids: KEGG R03313; MetaCyc GLUTSEMIALDEHYDROG-RXN; SABIO-RK 3127; BRENDA BR36782
4. carbamoyl phosphate + L-ornithine = phosphate + L-citrulline
   enzyme: ornithine carbamoyltransferase (EC 2.1.3.3) [Homo sapiens OTC; Mus musculus Otc; Saccharomyces cerevisiae S288C ARG3; Escherichia coli K-12 argI, argF; Arabidopsis thaliana OTC; Bacillus subtilis subsp. subtilis str. 168 argF]; putrescine carbamoyltransferase (EC 2.1.3.6); agmatine deiminase (EC 3.5.3.12) [Arabidopsis thaliana AIH]
   note: natural substrates
   ids: KEGG R01398; MetaCyc ORNCARBAMTRANSFER-RXN; SABIO-RK 98; BRENDA BR43950,BS140887
5. L-ornithine + 2-oxoglutarate = L-glutamate + (S)-2-amino-5-oxopentanoate
   enzyme: acetylornithine transaminase (EC 2.6.1.11) [Saccharomyces cerevisiae S288C ARG8; Escherichia coli K-12 argD; Arabidopsis thaliana WIN1; Bacillus subtilis subsp. subtilis str. 168 argD]; ornithine aminotransferase (EC 2.6.1.13) [Homo sapiens OAT; Mus musculus Oat; Saccharomyces cerevisiae S288C CAR2; Arabidopsis thaliana DELTA-OAT; Bacillus subtilis subsp. subtilis str. 168 rocD]; 4-aminobutyrate-2-oxoglutarate transaminase (EC 2.6.1.19) [Homo sapiens ABAT; Mus musculus Abat; Saccharomyces cerevisiae S288C UGA1; Escherichia coli K-12 gabT, puuE; Bacillus subtilis subsp. subtilis str. 168 gabT]; succinylornithine transaminase (EC 2.6.1.81) [Escherichia coli K-12 astC]
   note: natural substrates
   ids: KEGG R00667; MetaCyc ORNITHINE-GLU-AMINOTRANSFERASE-RXN; SABIO-RK 1047; BRENDA BS380017
6. electron-transfer quinone + L-proline = electron-transfer quinol + H+ + (S)-1-pyrroline-5-carboxylate
   enzyme: proline dehydrogenase (EC 1.5.5.2) [Homo sapiens PRODH2, PRODH; Mus musculus Prodh2, Prodh; Saccharomyces cerevisiae S288C PUT1; Escherichia coli K-12 putA; Arabidopsis thaliana POX1, POX2; Bacillus subtilis subsp. subtilis str. 168 fadM, putB]
   note: natural substrates
   ids: MetaCyc RXN-14903
7. ATP + L-glutamate = ADP + L-glutamate 5-phosphate
   enzyme: glutamate 5-kinase (EC 2.7.2.11) [Homo sapiens ALDH18A1; Mus musculus Aldh18a1; Saccharomyces cerevisiae S288C PRO1; Escherichia coli K-12 proB; Arabidopsis thaliana P5CSA, P5CSB; Bacillus subtilis subsp. subtilis str. 168 proB, proJ]
   note: natural substrates
   ids: KEGG R00239; MetaCyc GLUTKIN-RXN; SABIO-RK 752; BRENDA BR47821
8. L-glutamate 5-semialdehyde = (S)-1-pyrroline-5-carboxylate + H+ + H2O
   enzyme: no enzyme assigned; spontaneous reaction (EC 0.0.0.0)
   note: non enzymatic; natural substrates
   ids: KEGG R03314; MetaCyc SPONTPRO-RXN; BRENDA BR52883
Gene names in square brackets are Swiss-Prot proteins with that EC number.